Pathway figure: Most prominently affected gene network in response to DEX in TM 86 cells
Paper: Glucocorticoids with different chemical structures but similar glucocorticoid receptor potency regulate subsets of common and unique genes in human trabecular meshwork cells. Alissar Nehmé, et al. BMC Med Genomics. 2009;2:58-58. PMC2749862, F5
Text mining of the figure suggests these Homo sapiens genes: NKTR, ZFP91, PRPF4, SRRM1, BCLAF1, ARMC8

Caption: The most prominently affected gene network in response to DEX in TM 86 cells. Network was classified as: RNA-Post-Transcriptional Modification, Antigen Presentation, Immune cell Trafficking. Regulation of this network in TM 86 cells is compared across treatment with DEX, FA or TA. Pathway contains RNA binding protein S1 (RNPS1), which occupies a central position in this network. Red: induction; green: repression; white: unaffected; color intensity correlates with fold change; number: fold change. The diagram was obtained from Ingenuity Pathway Analysis (Ingenuity® Systems).
